Caption: Model for the evolution of dioecy in spinach. In the ancestral hermaphroditic species, upstream elements, including but not limited to GA and LFY, activate both B (PI and AP3) and C (AG) class genes. Both classes of genes retain organ identity functions as described in the ABC model. Mutations in the B class genes, notated by *, result in premature termination of the flower in the third whorl, and thus the loss of the carpel. The resultant flower is male. Inactivation or suppression of expression of the B class genes, modulated by the GA response pathway, results in the expression of AG only. The absence of B class gene products causes a reduction in the number of organs in the first whorl and the formation of a single, terminal carpel. The resultant flower is female.
Paper: Functional analysis of B and C class floral organ genes in spinach demonstrates their role in sexual dimorphism. D Noah Sather, et al. BMC Plant Biol. 2010;10:46-46. PMC2923521, F6
Pathway figure: Model for the evolution of dioecy in spinach
